Perlolyrine
KEGG compound C09231

## Properties
- Formula: C16H12N2O2
- Exact mass: 264.0899
- Mol weight: 264.28

## Classification
- Phytochemical compounds > Alkaloids > Alkaloids derived from tryptophan and anthranilic acid > Indole alkaloids

## Cross-references
- CAS: 29700-20-7
- PubChem: 11422
- ChEBI: 69444
- KNApSAcK: C00001756
- J-GLOBAL: J21.678J
